Pathway: dTTP biosynthesis
Organism: Actinobacillus succinogenes (strain ATCC 55618 / DSM 22257 / CCUG 43843 / 130Z)

Class: Pyrimidine metabolism

Member: Thymidylate synthase, gene thyA (Asuc_0725), UniProt A6VMA0, EC 2.1.1.45
  dUMP + (6R)-5,10-methylene-5,6,7,8-tetrahydrofolate = 7,8-dihydrofolate + dTMP [RHEA:12104]
  Location: Cytoplasm
  Function: Catalyzes the reductive methylation of 2'-deoxyuridine-5'-monophosphate (dUMP) to 2'-deoxythymidine-5'-monophosphate (dTMP) while utilizing 5,10-methylenetetrahydrofolate (mTHF) as the methyl donor and reductant in the reaction, yielding dihydrofolate (DHF) as a by-product. This enzymatic reaction provides an intracellular de novo source of dTMP, an essential precursor for DNA biosynthesis.
  Evidence for the pathway: by sequence model
